A KEGG ortholog group

Pathways:
* Ribosome (map03010)

Functional classification:
* KEGG Orthology (KO) > Brite Hierarchies > Protein families: genetic information processing > Ribosome
* Ribosome > Ribosomal proteins > Mitochondria/ Chloroplast > Small subunit
* Ribosome > Ribosomal proteins > Bacteria > Small subunit
* Ribosome > Ribosomal proteins > Archaea > Small subunit
* Ribosomal proteins [br01610.html] > Ribosomal proteins in prokaryotes and eukaryotes

The ortholog described above: small subunit ribosomal protein S19
KEGG ortholog K02965
Symbol: RP-S19, RSM19, rpsS

Genes in model organisms:
* Saccharomyces cerevisiae (budding yeast): RSM19
* Arabidopsis thaliana (thale cress): RPS19, rps19
* Escherichia coli K-12 MG1655: rpsS
* Bacillus subtilis subsp. subtilis 168: rpsS
* Schizosaccharomyces pombe (fission yeast): rsm19
* Oryza sativa japonica (Japanese rice): rps19
* Mycobacterium tuberculosis H37Rv: rpsS
* Pseudomonas aeruginosa PAO1: rpsS
* Synechocystis sp. PCC 6803: rps19

Cross-references:
* COG: COG0185
* GO: 0022627

References:
* Arnold RJ and Reilly JP. Observation of Escherichia coli ribosomal proteins and their posttranslational modifications by mass spectrometry. Anal Biochem 269:105-12 (1999) doi:10.1006/abio.1998.3077
* Lovgren JM et al. The PRC-barrel domain of the ribosome maturation protein RimM mediates binding to ribosomal protein S19 in the 30S ribosomal subunits. RNA 10:1798-812 (2004) doi:10.1261/rna.7720204
